MNXR205703: reaction in the MetaNetX namespace

Reaction: Dolichol phosphate, human uterine homolog + O-D-Mannosylprotein + 2 H(+) = protein-linked serine residue (glycosaminoglycan attachment site) + Dolichyl phosphate D-mannose
Mass and charge balanced.

The same reaction in each source database:
- VMH HMR_8378: dolichyl phosphate(2-) + O-D-Mannosylprotein => Dolichyl phosphate D-mannose, human liver homolog + protein-linked serine residue (glycosaminoglycan attachment site)
